MNXR158009: 3 hydroxyacyl CoA dehydrogenase 3 oxophenyhexanoyl CoA

Reaction: 3 Hydroxyphenylhexanoyl CoA + NAD(+) = 3 Oxophenylhexanoyl CoA + NADH
Not balanced or not checked.
Compounds:
- 3 Hydroxyphenylhexanoyl CoA (MNXM1091828; biggM:3hphxacoa)
- NAD(+) (MNXM8; chebi:57540), C21H26N7O14P2, charge -1, SMILES NC(=O)C1=CC=C[N+]([C@@H]2O[C@H](COP(=O)([O-])OP(=O)([O-])OC[C@H]3O[C@@H](N4C=NC5=C4N=CN=C5N)[C@H](O)[C@@H]3O)[C@@H](O)[C@H]2O)=C1
- 3 Oxophenylhexanoyl CoA (MNXM1091906; biggM:3ophxacoa)
- NADH (MNXM10; chebi:57945), C21H27N7O14P2, charge -2, SMILES NC(=O)C1=CN([C@@H]2O[C@H](COP(=O)([O-])OP(=O)([O-])OC[C@H]3O[C@@H](N4C=NC5=C4N=CN=C5N)[C@H](O)[C@@H]3O)[C@@H](O)[C@H]2O)C=CC1

The same reaction in each source database:
- BiGG HACD16i (3 hydroxyacyl CoA dehydrogenase 3 oxophenyhexanoyl CoA): H+ + Nicotinamide adenine dinucleotide - reduced + 3 Oxophenylhexanoyl CoA = Nicotinamide adenine dinucleotide + 3 Hydroxyphenylhexanoyl CoA
